EC 1.3.1.48, 15-oxoprostaglandin 13-oxidase (SABIO-RK enzyme)
Other names: 11alpha-hydroxy-9,15-dioxoprostanoate:NAD(P)+ Delta13-oxidoreductase; 15-oxo-Delta13-prostaglandin reductase; Delta13-15-ketoprostaglandin reductase; 15-ketoprostaglandin Delta13-reductase; prostaglandin Delta13-reductase; prostaglandin 13-reductase; 15-ketoprostaglandin Delta13-reductase; (5Z)-(15S)-11alpha-hydroxy-9,15-dioxoprostanoate:NAD(P)+ Delta13-oxidoreductase; (5Z)-11alpha-hydroxy-9,15-dioxoprost-5-enoate:NAD(P)+ Delta13-oxidoreductase
Class: Oxidoreductases > Acting on the CH-CH group of donors > With NAD(+) or NADP(+) as acceptor

Reactions measured:
- NAD+ + (5Z)-(15S)-11alpha-Hydroxy-9,15-dioxoprostanoate <-> NADH + H+ + (5Z,13E)-11alpha-Hydroxy-9,15-dioxoprost-13-enoate
- H+ + NADPH + (5Z,13E)-11alpha-Hydroxy-9,15-dioxoprost-13-enoate <-> NADP+ + (5Z)-(15S)-11alpha-Hydroxy-9,15-dioxoprostanoate
- H+ + NADPH + 15-Keto-prostaglandin F2alpha <-> NADP+ + 13,14-Dihydro-15-keto-prostaglandin F2alpha
- H+ + NADPH + 15-Keto-prostaglandin E1 <-> NADP+ + 13,14-Dihydro-15-keto-prostaglandin E1
- H+ + NADPH + 15-Keto-prostaglandin F1alpha <-> NADP+ + 13,14-Dihydro-15-keto-prostaglandin F1alpha